Reaction: S-adenosyl-L-homocysteine (MNXM1102167) + H(+) (MNXM1) + (E)-coniferaldehyde (MNXM858) = S-adenosyl-L-methionine (MNXM1363767) + (E)-caffeyl aldehyde (MNXM4498)
Mass and charge balanced.

The same reaction in each source database:
- KEGG: Caffeic aldehyde + S-Adenosyl-L-methionine <=> Coniferyl aldehyde + S-Adenosyl-L-homocysteine
- ModelSEED: S-Adenosyl-L-methionine + Caffeyl aldehyde = S-Adenosyl-homocysteine + H+ + Ferulaldehyde

Names: caffeic aldehyde:3,4-dihydroxy-trans-cinnamate 3-O-methyltransferase; R06574; caffeate O-methyltransferase
EC numbers: 2.1.1.68 (caffeate O-methyltransferase)
Source identifiers: KEGG R06574, ModelSEED rxn04428
MetaNetX MNXR110361
